Exchange and demand reactions in Pseudomonas aeruginosa UCBPP-PA14
Subsystem of Pseudomonas aeruginosa PA14 (BioModels MODEL2205090001), a genome-scale metabolic model of Pseudomonas aeruginosa UCBPP-PA14. It holds 242 reactions.

Boundary reactions, extracellular space, both ways: D-Glucose; H2O; H+; L-Leucine; L-Alanine; Phosphate; Glycine; L-Serine; L-Threonine; L-Arginine; L-Lysine; L-Aspartate; L-Phenylalanine; Potassium; L-Proline; Magnesium; Zinc; CO2; Cytosine; Cu2+; O2; L-Glutamate; Fe2+; L-Histidine; L-Isoleucine; L-Methionine; Sulfate; L-Tryptophan; L-Tyrosine; L-Valine; Uracil; Sodium; Cadmium; L-Cysteine; Thiamin; 5'-Deoxyadenosine.

Boundary reactions, extracellular space, closed by default: 2-Phosphoglycolate; 3,4-Dihydroxybenzoate; 3 Hydroxyphenylacetic acid; 3-Methylbutanoic acid; 3-Oxoadipate; 4-Hydroxy-benzyl alcohol; 4-Hydroxybenzoate; Chloride; L-Arabinose; 4-Aminobutanoate; Acetoacetate; Acetaldehyde; N-Acetyl-D-glucosamine; Acetate; Choline; Cis-Aconitate; R Acetoin; Adenosine; Inosine; Adenine; Acetamide; 2-Oxoglutarate; L-Malate; D-Alanine; L-Glutamine; Allantoin; Cys-Gly; Maltose; Maltotriose; Fe3+; Ornithine; Beta-Alanine; Cellobiose; Methanol; Butanesulfonate; Butanesulfonate; Butyrate (n-C4:0); Benzoate; Calcium; 1,5-Diaminopentane; Choline sulfate; Citrate; Mn2+; Succinate; Formate; P-Cresol; L-Carnitine; Cu+; Cyanate; Deoxyadenosine; Decanoate (n-C10:0); Dodecanoate (n-C12:0); 2-Dehydro-3-deoxy-D-gluconate; D-Lactate; Dimethyl sulfide; Dimethyl sulfoxide; Deoxyribose; D-Serine; D-Galacturonate; Hexadecanoate (n-C16:0); Hexadecenoate (n-C16:1); Octadecanoate (n-C18:0); Octadecenoate (n-C18:1); Tetradecanoate (n-C14:0); Ethanolamine; Ethanesulfonate; Ethanol; H2; Fe(III)dicitrate; Ferric 2,3-dihydroxybenzoylserine; Enterochelin; Fe-enterobactin; D-Fructose; Fumarate; Sn-Glycero-3-phosphocholine; Sn-Glycero-3-phospho-1-inositol; Glycerophosphoserine; D-Galactose; D-Galactonate; D-Galactarate; D-Glucosamine; D-Glucarate; D-Glucuronate; Glycerol 3-phosphate; D-Glyceraldehyde; Glycine betaine; Glycerol 2-phosphate; Glycerol; Guanosine; Guanine; Hydrogen sulfide; Protoheme; Hexanesulfonate; L-Homoserine; Hypoxanthine; Hexanoate (n-C6:0); Taurine; Isocitrate; Indole; Myo-Inositol; Isethionic acid; Lactose; L-Cysteate; L-Lactate; Maltoheptaose; Maltohexaose; Maltopentaose; Maltotetraose; D-Mannose 1-phosphate; D-Mannose; Molybdate; Methanesulfonate; NMN; Nitrite; N Ribosylnicotinamide; Nitrate; Nitric oxide; Uridine; Oxaloacetate; Octanoate (n-C8:0); Orotate; Phenylacetic acid; Phthiocerol dimycocerosate A (Mtb); Propionate (n-C3:0); 1-Propanol; Phenylpropanoate; Phosphonate; L-Prolinylglycine; Putrescine; Pyruvate; Urate; Spermidine; Urea; D-Ribose; Salmochelin-S4-Fe-III; Salmochelin-S4; D-Sorbitol; Shikimate; Sulfite; Sulfoacetate; D-tartrate; Toluene; Trehalose; Thiosulfate; Tetradecenoate (n-C14:1); Vanillin; Vanillate; Xanthine; Xanthosine; D-Xylose.

Boundary reactions, extracellular space, closed by default: Nickel; Deoxycytidine; Hg2+; Tungstate; Selenite; Selenate; (R)-Pantothenate; Cob(I)alamin; Thymidine; Nicotinate; 4-aminobenzoyl-glutamate.

Boundary reactions, extracellular space, leaves the system: Ammonium; Co2+; Glycolate; 4-Hydroxyphenylacetate; 2-heptyl-3-hydroxy-4-quinolone; 4-Amino-4-deoxy-L-arabinose modified core oligosaccharide lipid A; Core oligosaccharide lipid A; 4-Amino-4-deoxy-L-arabinose modified core oligosaccharide lipid A (G. metallireducens, variant 1); Pseudomonas aeruginosa KDO2-lipidA; Phosphoethanolamine KDO(2)-lipid (A); Cold adapted KDO(2)-lipid (A); KDO(2)-lipid (A); Arsenate; Arsenite; Diphosphate; D-Malate; Deoxyinosine; Deoxyuridine; Cytidine; Deoxyguanosine; Oxalate; reduced pyocyanin; 5-methylphenazine-1-carboxylic acid betaine; reduced phenazine-1-carboxylic acid; Nitrogen; Glyoxylate; D-Fructose 6-phosphate; D-Glucose 6-phosphate; D-Glucose 1-phosphate; 2-Oxobutanoate; L-Asparagine; Glycogen; D-Gluconate; DAMP; Malonate; D-Mannitol; Itaconate; N-Acetyl-L-glutamate; Salicylate; (R)-3-Hydroxybutanoate; trans-4-Hydroxy-L-proline; Citraconate; L-alanylglycine; gly-pro-L; gly-glu-L.